(−)-Epicatechin Ameliorates Monosodium Urate-Induced Acute Gouty Arthritis Through Inhibiting NLRP3 Inflammasome and the NFKB Signaling Pathway
(−)-Epicatechin Ameliorates Monosodium Urate-Induced Acute Gouty Arthritis Through Inhibiting NLRP3 Inflammasome and the NF-κB Signaling Pathway. Chenxi Wu, et al. Front Pharmacol. 2022;13:799552. PMC9019746, F8

Schematic diagram of the mechanism of EC in the treatment of acute gouty arthritis. EC relieved acute gouty arthrities through inhibiting NF-κB signal transduction, weakening NLRP3 inflammasome activation and reducing IL-1β and IL-18 secretion. LPS: lipopolysaccharide; MSU: monosodium urate crystals; and EC (−)-epicatechin.

Candidate Homo sapiens genes, from OCR of the figure and alias matching: IL6, TNF, NLRP3, IL1B, IL18, PYCARD, STS
